Flnb (MGI:MGI:2446089)
GO-CAM causal activity model. Organism: Mus musculus.

Annotated activities:
- Flnb acts causally upstream of or within skeletal muscle tissue development [direct assay: PMID 11807098]
- Flnb acts causally upstream of or within actin cytoskeleton organization (occurs in keratinocyte) [mutant phenotype: PMID 24012369]
- Flnb acts causally upstream of or within keratinocyte development [mutant phenotype: PMID 24012369]
- Flnb acts causally upstream of or within cellular response to type II interferon [direct assay: PMID 19144319]
- Flnb acts causally upstream of or within epithelial cell morphogenesis (results in morphogenesis of keratinocyte) [mutant phenotype: PMID 24012369]
- Flnb has protein binding; input Rflna [physical interaction: PMID 24436304]
- Flnb has protein binding; input Flna [physical interaction: PMID 12393796]
- Flnb has protein binding; input Rflnb [physical interaction: PMID 24436304]
Other statements:
- Flnb (located in cytoplasm) [sequence alignment: PMID 12393796]
- Flnb (located in focal adhesion) [direct assay: PMID 11807098]
- Flnb (located in phagocytic vesicle) [direct assay: PMID 19144319]
- Flnb (located in stress fiber) [direct assay: PMID 11807098]